Curated chemical-gene interactions, Comparative Toxicogenomics Database
Organism: Mus musculus

Effects on cell and tissue processes:
- the compound inhibits the reaction [Ethanol results in decreased cellular metabolic process], in Hepatocytes, Cell Line, Transformed (PMID 39862944)

Compound: Streptogramin B (MeSH D025381)
